DR1: pathway-derived functional interactions
Reactome functional interaction network. Organism: Homo sapiens.

DR1 is acted on by [expression control] ELF1.
DR1 is functionally linked, without direction, to [same complex, shared input] KAT14, KAT2A, KAT2B, MBIP, SGF29, TADA2A, TADA3, WDR5, YEATS2, ZZZ3.